Nsd1 (MGI:MGI:1276545)
GO-CAM causal activity model. Organism: Mus musculus.

Annotated activities:
- Nsd1 has RNA polymerase II cis-regulatory region sequence-specific DNA binding [PMID 20837538]
- Nsd1 has chromatin binding [PMID 15522233]
- Nsd1 has histone H3K36 methyltransferase activity [PMID 20837538]
- Nsd1 has histone methyltransferase activity [PMID 12805229]
- Nsd1 acts causally upstream of or within regulation of DNA-templated transcription [PMID 9628876]
- Nsd1 acts causally upstream of or within regulation of peptidyl-serine phosphorylation [PMID 20837538]
- Nsd1 acts causally upstream of or within regulation of RNA polymerase II regulatory region sequence-specific DNA binding [PMID 20837538]
- Nsd1 acts causally upstream of or within gastrulation with mouth forming second [PMID 12805229]
- Nsd1 has protein binding; input Zkscan17 [PMID 15169884]
- Nsd1 has transcription coregulator activity [PMID 9628876]
Other statements:
- Nsd1 (located in nucleus) [PMID 15169884]